Pathway figure: Enriched genes from the ANOVA statistically significant disease status gene list (p-value < 0.05) found in the KEGG Alzheimer's disease pathway (hsa05010) [Kanehisa and Goto, ; Kanehisa et al., , ]
Paper: Data-Driven Analysis of Age, Sex, and Tissue Effects on Gene Expression Variability in Alzheimer's Disease. Lavida R. K. Brooks, et al. Front Neurosci. 2019;13:392. PMC6491842, F4
Automatic matches of the figure's words to Homo sapiens gene names (unchecked): GNE, APP, CR1L, CPO, NCSTN, IDE, LPL, BAD, CASP3, FADD, BID, SNCA, RYK, ATF6, TNF, GSK3B, CASP9, APAF1

Caption: Enriched genes from the ANOVA statistically significant disease status gene list (p-value < 0.05) found in the KEGG Alzheimer's disease pathway (hsa05010) [Kanehisa and Goto, ; Kanehisa et al., , ]. The yellow shading represents up-regulated and the blue shading represents down-regulated in AD samples. These genes were not yet filtered for biological significance.
